EC 1.1.1.311, (S)-1-phenylethanol dehydrogenase (SABIO-RK enzyme)
Other names: (S)-1-phenylethanol:NAD+ oxidoreductase; PED
Class: Oxidoreductases > Acting on the CH-OH group of donors > With NAD(+) or NADP(+) as acceptor

Reactions measured:
- NAD+ + (S)-1-Phenylethanol <-> NADH + H+ + Acetophenone